Organism: Gallus gallus (Chicken)

Sub-pathway: CTP from UDP
Step 2 of 2: CTP synthase 2, gene CTPS2, UniProt Q5F3Z1, EC 6.3.4.2
  UTP + L-glutamine + ATP + H2O => CTP + L-glutamate + ADP + phosphate + 2 H(+) [RHEA:26426]
  L-glutamine + H2O => L-glutamate + NH4(+) [RHEA:15889]
  UTP + NH4(+) + ATP => CTP + ADP + phosphate + 2 H(+) [RHEA:16597]
  Regulation: GTP is an allosteric activator. Strongly inhibited by CTP as part of feedback inhibition loop.
  Location: Cytoplasm, cytosol. Nucleus
  Evidence for the pathway: by similarity

Pathway: CTP biosynthesis via de novo pathway (pyrimidine metabolism) in Gallus gallus (Chicken).
